Organism: Arabidopsis thaliana
Source: GreenCells
Tissue: root

Markers from single-cell data (lncRNA) (2):
- ATHA_LNC000309
- ATHA_LNC000064

Cell type: Protophloem sieve element, root
